sorbinil
Mus musculus, Comparative Toxicogenomics Database, MeSH C026411

Interactions in context:
- sorbinil inhibits the reaction [lipopolysaccharide, E coli O55-B5 results in increased expression of NOS2 mRNA] (PMID 24021941)
- sorbinil inhibits the reaction [lipopolysaccharide, E coli O55-B5 results in increased expression of NOS2 protein] (PMID 24021941)
- sorbinil inhibits the reaction [lipopolysaccharide, E coli O55-B5 results in increased expression of PTGS2 mRNA] (PMID 24021941)
- sorbinil inhibits the reaction [lipopolysaccharide, E coli O55-B5 results in increased expression of PTGS2 protein] (PMID 24021941)
- sorbinil inhibits the reaction [lipopolysaccharide, E coli O55-B5 affects the localization of RELA protein] (PMID 24021941)
- sorbinil inhibits the reaction [lipopolysaccharide, E coli O55-B5 results in increased phosphorylation of RELA protein] (PMID 24021941)
- sorbinil inhibits the reaction [lipopolysaccharide, E coli O55-B5 results in increased expression of TNF protein] (PMID 24021941)
- sorbinil inhibits the reaction [Oxygen deficiency results in increased expression of TNF protein] (PMID 30682331)
- sorbinil inhibits the reaction [Oxygen deficiency results in increased expression of VEGFA protein] (PMID 30682331)
